Peresolimab (USAN)
KEGG drug D12231

## Properties
  Formula: C6440H9976N1694O2033S46
  Exact mass: 145043.6466
  Mol weight: 145133.32
  Type: Peptide Monoclonal antibody
  Sequence: (Heavy chain) QVQLVQSGAE VKKPGASVKV SCKVSGYSLS KYDMSWVRQA PGKGLEWMGI IYTSGYTDYA QKFQGRVTMT EDTSTDTAYM ELSSLRSEDT AVYYCATGNP YYTNGFNSWG QGTLVTVSSA STKGPSVFPL APSSKSTSGG TAALGCLVKD YFPEPVTVSW NSGALTSGVH TFPAVLQSSG LYSLSSVVTV PSSSLGTQTY ICNVNHKPSN TKVDKKVEPK SCDKTHTCPP CPAPELLGGP SVFLFPPKPK DTLMISRTPE VTCVVVDVSH EDPEVKFNWY VDGVEVHNAK TKPREEQYNS TYRVVSVLTV LHQDWLNGKE YKCKVSNKAL PAPIEKTISK AKGQPREPQV YTLPPSRDEL TKNQVSLTCL VKGFYPSDIA VEWESNGQPE NNYKTTPPVL DSDGSFFLYS KLTVDKSRWQ QGNVFSCSVM HEALHNHYTQ KSLSLSPGK (Light chain) DIQMTQSPSS LSASVGDRVT ITCQASQSPN NLLAWYQQKP GKAPKLLIYG ASDLPSGVPS RFSGSGSGTD FTLTISSLQP EDFATYYCQN NYYVGPVSYA FGGGTKVEIK RTVAAPSVFI FPPSDEQLKS GTASVVCLLN NFYPREAKVQ WKVDNALQSG NSQESVTEQD SKDSTYSLSS TLTLSKADYE KHKVYACEVT HQGLSSPVTK SFNRGEC (Disulfide bridge: H22-H95, H146-H202, H222-L217, H228-H'228, H231-H'231, H263-H323, H369-H427, H'22-H'95, H'146-H'202, H'222-L'217, H'263-H'323, H'369-H'427, L23-L88, L137-L197, L'23-L'88, L'1347-L'197)

## Efficacy
  Immune checkpoint inhibitor

## Targets
  PDCD1 (PD1, CD279)

## Pathways of the targets
  Cell adhesion molecule (CAM) interaction (hsa04514)
  T cell receptor signaling pathway (hsa04660)

## Classification
  Target-based classification of drugs > Cell surface molecules and ligands > Other cell surface molecules > Immune checkpoints > PDCD1 (PD1, CD279)

## Cross-references
  CAS: 2411580-63-5
  PubChem: 497620644
